Caption: Figure
Paper: A fragment-based approach to assess the ligandability of ArgB, ArgC, ArgD and ArgF in the L-arginine biosynthetic pathway of Mycobacterium tuberculosis. Pooja Gupta, et al. Comput Struct Biotechnol J. 2021;19:3491-3506. PMC8220418, F45
Pathway figure: Fragment-based approach to assess the ligandability of ArgB, ArgC, ArgD and ArgF in the L-arginine biosynthetic pathway of Mycobacterium tuberculosis
